L-leucine biosynthesis in Corynebacterium diphtheriae (strain ATCC 700971 / NCTC 13129 / Biotype gravis)

Class: Amino-acid biosynthesis

Sub-pathway: L-leucine from 3-methyl-2-oxobutanoate
Step 2 of 4: 3-isopropylmalate dehydratase large subunit, gene leuC (DIP1127), UniProt Q6NHL0, EC 4.2.1.33
  (2R,3S)-3-isopropylmalate = (2S)-2-isopropylmalate [RHEA:32287]
  Cofactors: [4Fe-4S] cluster
  Evidence for the pathway: by sequence model
Step 2 of 4: 3-isopropylmalate dehydratase small subunit, gene leuD (DIP1128), UniProt Q6NHK9, EC 4.2.1.33
  (2R,3S)-3-isopropylmalate = (2S)-2-isopropylmalate [RHEA:32287]
  Evidence for the pathway: by sequence model
Step 3 of 4: 3-isopropylmalate dehydrogenase, gene leuB (DIP1105), UniProt Q6NHM7, EC 1.1.1.85
  (2R,3S)-3-isopropylmalate + NAD(+) = 4-methyl-2-oxopentanoate + CO2 + NADH [RHEA:32271]
  Cofactors: Mg(2+), Mn(2+)
  Location: Cytoplasm
  Evidence for the pathway: by sequence model
